Pathway figure: Identified key pathways
Paper: In Silico Prediction of Molecular Targets of Astragaloside IV for Alleviation of COVID-19 Hyperinflammation by Systems Network Pharmacology and Bioinformatic Gene Expression Analysis. Chenliang Ge, et al. Front Pharmacol. 2020;11:556984. PMC7525161, F7
Candidate Homo sapiens genes, from OCR of the figure and alias matching: PRY, LIF, HP, CAD, MT-ND1

Caption: The identified key pathways. (A) Influenza A pathway. (B) NOD-like receptor signaling pathway. The red marked nodes represent up-regulated SARS-CoV-2 differentially expressed genes (DEGs), while the blue marked nodes represent overlapping targets of Astragaloside IV and SARS-CoV-2.
